Pathway figure: Tabersonine Inhibits the Lipopolysaccharide-Induced Neuroinflammatory Response in BV2 Microglia Cells via the NFKB Signaling Pathway
Paper: Tabersonine Inhibits the Lipopolysaccharide-Induced Neuroinflammatory Response in BV2 Microglia Cells via the NF-κB Signaling Pathway. Jiaotai Shi, et al. Molecules. 2022 Nov;27(21):7521. PMC9654763, F6

Caption: A schematic diagram for the potential molecular mechanism of the anti-neuroinflammatory effect of Tab through the NF-κB pathway.
